ABO (HGNC:79)
GO-CAM causal activity model. Organism: Homo sapiens.

Other statements:
- ABO (located in Golgi apparatus) [PMID 31172184]

Gene products: ABO